(2Z,6Z)-farnesyl diphosphate lyase (cyclizing;(+)-alpha-santalene-forming)
KEGG reaction R09608

Equation:
2-cis,6-cis-Farnesyl diphosphate <=> (+)-alpha-Santalene + Diphosphate

Compounds:
* Diphosphate (C00013, H4P2O7)
* (+)-alpha-Santalene (C19736, C15H24)
* 2-cis,6-cis-Farnesyl diphosphate (C19760, C15H28O7P2)

Substrate-product pairs:
* (+)-alpha-Santalene / 2-cis,6-cis-Farnesyl diphosphate (RC02578)

Pathways:
* Sesquiterpenoid and triterpenoid biosynthesis (map00909)

Enzymes:
* (+)-alpha-santalene synthase [(2Z,6Z)-farnesyl diphosphate cyclizing] (EC 4.2.3.50)

Orthologs:
* santalene and bergamotene synthase (SBS, K15798)

Cross-references:
* RHEA: 30466
